Possible Homo sapiens genes, matched automatically to the figure's text: CRY1, CRY2, ELF3, CCA1

Caption: The pathway of circadian regulatory system of Arabidopsis thaliana in Fig. 5 is repeated as independent validation by randomly reshuffling the time order of microarray experiment but with the same choices of target and regulatory genes. Obviously, the proposed pathway in Fig. 5 is destroyed by the reshuffling of experimental data. The related genes are represented as ovals with different colors of light yellow (crytochrome), light blue (phytochrome), orange (biological clock genes), light green (some physiologically light-dependent downstream genes), and gray (other relevant genes not as target genes). There are three types of lines with colors of red (activation), blue (repression), and black. In addition to the black line representing the signal pipes from genes, the red lines are shown depending on the degree of activation whilst the blue lines are shown depending on the degree of repression. The black square symbol attached on the lines is the bifurcate node from the same pipe of signal. The circle symbol attached on the lines is the collecting nodes from different signal sources. The colored degree bar between activation and repression is also shown in the bottom of the figure.
Paper: Quantitative inference of dynamic regulatory pathways via microarray data. Wen-Chieh Chang, et al. BMC Bioinformatics. 2005;6:44-44. PMC555938, Figure 7
Pathway figure: Pathway of circadian regulatory system of Arabidopsis thaliana in Fig
